Organism: Homo sapiens

Regulation collected from pathway and interaction resources:
PMCH (Pro-MCH) activates [this gene product] [CellChatDB, CellPhoneDB, CellTalkDB, EMBRACE, Fantom5, Guide2Pharma, HINT, HPMR, HPRD, KEGG, Ramilowski2015, SIGNOR, STRING, Wang, connectomeDB2020, iTALK, scConnect; PMID 10421367, 10421368, 11375253, 11478907, 11839762]
Small molecules without a cited paper, each acts on [this gene product]: 49846579 [CancerDrugsDB]
Binding partners, no direction known: [this gene product] [HINT, HPRD; PMID 11416225, 11478907, 11839762]

Intercellular roles and location: cell surface, extracellular, plasma membrane, plasma membrane transmembrane, receptor, transmembrane

Target: MCHR1
Identifier: Q99705
Protein name: Melanin-concentrating hormone receptor 1